Organism: Phocaeicola vulgatus (strain ATCC 8482 / DSM 1447 / JCM 5826 / CCUG 4940 / NBRC 14291 / NCTC 11154) (Bacteroides vulgatus)

Member: Altronate oxidoreductase, gene uxaB (BVU_3075), UniProt A6L4U5, EC 1.1.1.58
  D-altronate + NAD(+) = keto-D-tagaturonate + NADH + H(+) [RHEA:17813]
  Evidence for the pathway: by sequence model
Member: Uronate isomerase, gene uxaC (BVU_3074), UniProt A6L4U4, EC 5.3.1.12
  D-glucuronate = D-fructuronate [RHEA:13049]
  aldehydo-D-galacturonate = keto-D-tagaturonate [RHEA:27702]
  Evidence for the pathway: by sequence model

Pathway: pentose and glucuronate interconversion (carbohydrate metabolism) in Phocaeicola vulgatus (strain ATCC 8482 / DSM 1447 / JCM 5826 / CCUG 4940 / NBRC 14291 / NCTC 11154) (Bacteroides vulgatus).
